SynGO synapse annotation of Rtn4
Organism: Mus musculus
Type: Gene Ontology causal activity model
Rationale: Figure 1-3: Nogo-A (gene RTN4) inhibition through a specific antibody, as well as inhibition of its receptors NgR (gene RTN4R) and S1PR2, affects dendritic spine development in CA3 pyramidal neurons. Confocal imaging after application showed spine density and morphology was significantly affected. This was confirmed by FRAP of eGFP-actin in spines.. Experimental description: M&M: "Hippocampal organotypic cultures were prepared from postnatal day 5 (P5) C57Bl/6 mice of either sex as previously described (Stoppini et al., 1991; Michaelsen-Preusse et al., 2014)." "The loss-of-function for the Nogo-A signaling was obtained using: (1) a monoclonal Nogo-A specific, function blocking antibody, against an 18-aa peptide in the most active region of Nogo-A (mouse IgG1, 11C7; Oertle et al., 2003; Liebscher et al., 2005; Maier et al., 2009; gift from Novartis Pharma AG, Basel, Switzerland to Martin Schwab); (2) a function-blocking antibody against the Nogo receptor NgR (goat anti-Nogo receptor affinity-purified goat IgG; R&D Systems); (3) a specific blocker for the sphingosine-1-phosphate receptor 2 (S1PR2; JTE-013; Tocris, 5 μM in DMSO); (4) a selective inhibitor of the Rho-associated protein kinase p160ROCK (Y27632 dihydrochloride, Tocris, 100 uM in H2O); (5) the specific actin stabilizing agent Jasplakinolide (Tocris, 0.2 uM in DMSO)."

Annotated activities:
1. activity of Rtn4 [PMID 26748478]
   part of: regulation of postsynapse assembly (occurs in glutamatergic synapse (part of hippocampal formation)) [PMID 26748478]

Gene products: Rtn4